Possible Homo sapiens genes, matched automatically to the figure's text: NFATC1, IL24, GSK3B

Caption: Schematic representation of MDA-7/IL-24-mediated inhibition in progression of PC-induced bone metastasis through modulation of the bone microenvironment.
Paper: Recombinant MDA-7/IL-24 suppresses prostate cancer bone metastasis through down regulation of the Akt/Mcl-1 pathway. Anjan K. Pradhan, et al. Mol Cancer Ther. ;17(9):1951-1960. PMC7598934, F6
Pathway figure: MDA-7/IL-24-mediated inhibition in progression of PC-induced bone metastasis through modulation of the bone microenvironment
